Organism: Homo sapiens

Regulation collected from pathway and interaction resources:
1. CDK1 (Cyclin-dependent kinase 1) acts on [this gene product] [HPRD, HPRD-phos, NetworKIN, PhosphoPoint, PhosphoSite, iPTMnet, phosphoELM; PMID 12613668, 17287340, 17924679, 18669648, 19413330, 19415658, 19651622, 19664995, 20068231, 1601129, 17570479]
2. MAPK3 (Mitogen-activated protein kinase 3) inhibits [this gene product] [HPRD, PhosphoNetworks, PhosphoSite, SIGNOR, iPTMnet, phosphoELM; PMID 10514499, 1601129, 11983427]
3. E2F1 (Transcription factor E2F1) activates [this gene product] [SPIKE; PMID 17001603, 19541929]
4. PAK3 (Serine/threonine-protein kinase PAK 3) inhibits [this gene product] [SIGNOR, iPTMnet, phosphoELM; PMID 10636898, 20858431]
5. PRKCA (Protein kinase C alpha type) inhibits [this gene product] [REACH, SIGNOR, iPTMnet; PMID 16627824, 8182108]
6. CAMK2A (Calcium/calmodulin-dependent protein kinase type II subunit alpha) inhibits [this gene product] [SIGNOR, iPTMnet; PMID 2170388]
7. CDK2 (Cyclin-dependent kinase 2) acts on [this gene product] [HPRD, NetworKIN, PhosphoSite, iPTMnet, phosphoELM; PMID 17570479]
8. MAPK1 (Mitogen-activated protein kinase 1) inhibits (majority of sources) or activates [this gene product] [KEGG, SIGNOR, iPTMnet; PMID 10514499]
9. MYLK (Myosin light chain kinase, smooth muscle) inhibits [this gene product] [SIGNOR, iPTMnet; PMID 20536391]
10. PAK2 (Serine/threonine-protein kinase PAK 2) acts on [this gene product] [HPRD, PhosphoSite, iPTMnet, phosphoELM; PMID 16800003]
11. Signalling regulators without a cited paper, each acts on [this gene product]: CDK6 [iPTMnet]
12. Signalling regulators without a cited paper, each activates [this gene product]: EPHB2 [KEGG]
13. NR3C1 (Glucocorticoid receptor) induces transcription of [this gene product] [ENCODE-proximal, ExTRI, GEREDB, NTNU.Curated, ReMap, TRRUST, DoRothEA confidence A; PMID 18772142, 19564873]
14. MSX1 (Homeobox protein MSX-1) represses transcription of [this gene product] [GEREDB, NTNU.Curated; PMID 17030628]
15. MSX2 (Homeobox protein MSX-2) represses transcription of [this gene product] [GEREDB, NTNU.Curated; PMID 17030628]
16. SOX4 (Transcription factor SOX-4) induces transcription of [this gene product] [ExTRI, NTNU.Curated; PMID 24046453]
17. SRF (Serum response factor) induces transcription of [this gene product] [ARACNe-GTEx, ExTRI, JASPAR, NTNU.Curated, ReMap, DoRothEA confidence B; PMID 9446812]
18. hsa-miR-142-5p targets the mRNA of [this gene product] [miRTarBase; PMID 35127818]
19. Phosphorylation at Thr377 by CDK1 [KEA; PMID 12613668]
20. Phosphorylation at Thr383 by CDK1 [KEA; PMID 12613668]
21. Phosphorylation at Thr403 by CDK1 [KEA; PMID 12613668]
22. Phosphorylation at Thr409 by CDK1 [KEA; PMID 12613668]
23. Phosphorylation at Ser463 by CDK1 [HPRD, KEA; PMID 12613668, 17924679, 18669648, 19413330, 19415658, 19664995, 20068231]
24. Phosphorylation at Ser469 by CDK1 [HPRD, KEA; PMID 12613668, 17924679, 18669648, 19413330, 19415658, 19664995, 20068231]
25. Phosphorylation at Thr469 by CDK1 [HPRD, KEA; PMID 12613668, 17924679, 18669648, 19413330, 19415658, 19664995, 20068231]
26. Phosphorylation at Thr475 by CDK1 [HPRD, KEA; PMID 12613668, 17924679, 18669648, 19413330, 19415658, 19664995, 20068231]
27. Phosphorylation at Ser483 by CDK1 [KEA; PMID 12613668]
28. Phosphorylation at Ser489 by CDK1 [HPRD, KEA; PMID 12613668, 17924679, 18669648, 19413330, 19415658, 19664995, 20068231]
29. Phosphorylation at Ser494 by CDK1 [HPRD; PMID 12613668, 17924679, 18669648, 19413330, 19415658, 19664995, 20068231]
30. Phosphorylation at Ser495 by CDK1 [KEA; PMID 12613668]
31. Phosphorylation at Thr495 by CDK1 [HPRD, KEA; PMID 12613668, 17924679, 18669648, 19413330, 19415658, 19664995, 20068231]
32. Phosphorylation at Ser498 by CDK1 [HPRD, KEA; PMID 12613668, 17287340, 18669648, 19651622, 20068231, 1601129]
33. Phosphorylation at Thr500 by CDK1 [HPRD; PMID 12613668, 17924679, 18669648, 19413330, 19415658, 19664995, 20068231]
34. Phosphorylation at Thr501 by CDK1 [KEA; PMID 12613668]
35. Phosphorylation at Ser504 by CDK1 [HPRD, KEA; PMID 12613668, 17287340, 18669648, 19651622, 20068231, 1601129]
36. Phosphorylation at Ser509 by CDK1 [KEA; PMID 12613668]
37. Phosphorylation at Ser515 by CDK1 [KEA; PMID 12613668]
38. Phosphorylation at Ser524 by CDK1 [HPRD, KEA; PMID 12613668, 17287340, 18669648, 19651622, 20068231, 1601129]
39. Phosphorylation at Ser528 by MAPK3 [KEA; PMID 10514499, 1601129]
40. Phosphorylation at Ser529 by CDK1 [HPRD; PMID 12613668, 17287340, 18669648, 19651622, 20068231]
41. Phosphorylation at Ser530 by CDK1 [KEA; PMID 12613668, 1601129]
42. Phosphorylation at Ser534 by MAPK3 [KEA, PhosphoSite; PMID 10514499, 1601129]; MAPK1 [PhosphoSite]
43. Phosphorylation at Ser554 by MAPK3 [KEA; PMID 10514499, 1601129]
44. Phosphorylation at Ser560 by MAPK3 [KEA; PMID 10514499, 1601129]
45. Phosphorylation at Thr638 by CDK1 [HPRD, KEA, phosphoELM; PMID 12613668]
46. Phosphorylation at Ser643 by PRKCA [SIGNOR; PMID 8182108]; CAMK2A [SIGNOR; PMID 2170388]
47. Phosphorylation at Ser656 by PRKCA [SIGNOR; PMID 8182108]; CAMK2A [SIGNOR; PMID 2170388]
48. Phosphorylation at Ser677 by PRKCA [SIGNOR; PMID 8182108]
49. Phosphorylation at Ser714 by PAK3 [SIGNOR; PMID 20858431]; PAK2 [PhosphoSite]
50. Phosphorylation at Ser724 by CDK1 [HPRD, KEA, PhosphoSite, phosphoELM; PMID 12613668, 17924679, 18669648, 19413330, 19415658, 19664995, 20068231]
51. Phosphorylation at Thr730 by CDK1 [HPRD, KEA, PhosphoSite, phosphoELM; PMID 12613668, 17924679, 18669648, 19413330, 19415658, 19664995, 20068231, 17570479]; CDK2 [HPRD, PhosphoSite, phosphoELM]
52. Phosphorylation at Ser744 by MYLK [SIGNOR; PMID 20536391]; PAK3 [SIGNOR; PMID 20858431]; CDK1 [HPRD, KEA, PhosphoSite, phosphoELM; PMID 12613668]; PAK2 [HPRD, PhosphoSite, phosphoELM]
53. Phosphorylation at Ser759 by CDK1 [HPRD, KEA, PhosphoSite, phosphoELM; PMID 12613668, 17287340, 18669648, 19651622, 20068231, 1601129, 17570479]; MAPK3 [HPRD, PhosphoNetworks, PhosphoSite, SIGNOR, phosphoELM; PMID 10514499, 11983427]; MAPK1 [SIGNOR; PMID 10514499]
54. Phosphorylation at Ser789 by MAPK3 [HPRD, KEA, PhosphoNetworks, PhosphoSite, SIGNOR, phosphoELM; PMID 10514499, 1601129]; MAPK1 [PhosphoSite, SIGNOR; PMID 10514499]
55. Binding partners, no direction known: CALM1 [HPRD, SPIKE; PMID 11736632, 9003189, 16189514]; CALM2 [HPRD, SPIKE; PMID 11736632, 16189514]; CALM3 [HPRD, SPIKE; PMID 11736632, 16189514]; GRB2 [HPRD, SPIKE; PMID 10559276, 16189514]; SHC1 [HPRD, SPIKE; PMID 10559276, 16189514]

Intercellular roles and location: intracellular
NetPath pathways: Epidermal growth factor receptor (EGFR)

Target: CALD1
Identifier: Q05682
Protein name: Caldesmon